Organism: Streptococcus pneumoniae serotype 19F (strain G54)

Sub-pathway: D-glyceraldehyde 3-phosphate and acetaldehyde from 2-deoxy-alpha-D-ribose 1-phosphate
Step 1 of 2: Phosphopentomutase, gene deoB (SPG_0750), UniProt B5E3K2, EC 5.4.2.7
  2-deoxy-alpha-D-ribose 1-phosphate = 2-deoxy-D-ribose 5-phosphate [RHEA:27658]
  alpha-D-ribose 1-phosphate = D-ribose 5-phosphate [RHEA:18793]
  Cofactors: Mn(2+)
  Location: Cytoplasm
  Function: Isomerase that catalyzes the conversion of deoxy-ribose 1-phosphate (dRib-1-P) and ribose 1-phosphate (Rib-1-P) to deoxy-ribose 5-phosphate (dRib-5-P) and ribose 5-phosphate (Rib-5-P), respectively.
  Evidence for the pathway: by sequence model
Step 2 of 2: Deoxyribose-phosphate aldolase, gene deoC (SPG_0763), UniProt B5E3L5, EC 4.1.2.4
  2-deoxy-D-ribose 5-phosphate = D-glyceraldehyde 3-phosphate + acetaldehyde [RHEA:12821]
  Location: Cytoplasm
  Evidence for the pathway: by sequence model

Pathway: 2-deoxy-D-ribose 1-phosphate degradation (carbohydrate degradation) in Streptococcus pneumoniae serotype 19F (strain G54).
